Pathway figure: Canonical p53 DNA damage response pathway
Paper: Network perturbation analysis of gene transcriptional profiles reveals protein targets and mechanism of action of drugs and influenza A viral infection. Heeju Noh, et al. Nucleic Acids Res. 2018 Apr 6;46(6):e34-e34. PMC5887474, F3
Text mining of the figure suggests these Homo sapiens genes: CDKN1A, GADD45A, PCNA, AURKA, PLK1, CCNB1

Caption: Canonical p53 DNA damage response pathway. In response to DNA damage, GADD45A, CDKN1A, PCNA are activated, while AURKA, CCNB1 and PLK1 proteins are inhibited ().
